Pathway figure: Response of p53 to DSBs generated by ionizing radiation
Paper: Radiosensitization of Prostate Cancer by Priming the Wild-type p53-Dependent Cellular Senescence Pathway. Brian D. Lehmann, et al. Cancer Biol Ther. ;6(8):1165-1170. PMC2889025, F1
Candidate Homo sapiens genes, from OCR of the figure and alias matching: ATR, ATM, MDM2, CDC25A, BAX, CDK2, CDC45

Caption: Response of p53 to DSBs generated by ionizing radiation. Activated p53 can induce cell cycle arrest at the G1, S and G2 phases, trigger apoptosis or force a cell into cellular senescence. Stabilization of p53 protein is mediated by multiple phosphorylations on p53 and Mdm2 via the ATM/ATR and Chk1/2 kinases. p53-mediated transcription of p21 inhibits both cyclin D-cdk4/6 (G1 arrest) and cyclin E/A-cdk2 (S-phase arrest). Cyclin-cdk inhibition allows unphosporylated Rb to sequester E2F necessary for transition into S phase. Prolonged p53 activation may lead to chromatin remodeling and permanent cell cycle arrest (senescence). p53-mediated transcription of 14-3-3s and Gadd45 inhibit cyclin B-cdc2 (G2 arrest). Prolonged p53 activation can also trigger apoptosis through transcription of proapoptic proteins bax, noxa and puma. p53-mediated transription of DRAM can lead to cell macroautophagy.
